# PCM1, phosphoacetylglucosamine mutase PCM1 (Saccharomyces cerevisiae S288c)

Lipid-related gene in the LIPID MAPS Proteome Database (LMP006994). Gene ID 856652. UniProt P38628.

Synonyms: AGM1
EC Number: 5.4.2.3
Catalytic Activity: N-acetyl-alpha-D-glucosamine 1-phosphate = N- acetyl-D-glucosamine 6-phosphate
Catalytic Activity: N-acetyl-alpha-D-glucosamine 1-phosphate = N- acetyl-D-glucosamine 6-phosphate. {ECO:0000269 PubMed:8174553}.
Cofactor: Name=Mg(2+); Xref=ChEBI:CHEBI:18420; Evidence={ECO:0000250 UniProtKB:Q9P4V2}; Note=Binds 1 Mg(2+) ion per subunit. {ECO:0000250 UniProtKB:Q9P4V2};
Cofactor: Name=Mg(2+); Xref=ChEBI:CHEBI:18420; Evidence= ; Note=Binds 1 Mg(2+) ion per subunit. ;
Disruption Phenotype: Results in undivided strings of cells and growth arrest after approximately 5 division cycles
Disruption Phenotype: Results in undivided strings of cells and growth arrest after approximately 5 division cycles. {ECO:0000269 PubMed:8174553}.
Function: Catalyzes the conversion of GlcNAc-6-P into GlcNAc-1-P during the synthesis of uridine diphosphate/UDP-GlcNAc, which is a biosynthetic precursor of chitin and also supplies the amino sugars for N-linked oligosaccharides of glycoproteins (PubMed:8174553). Also has phosphoglucomutase activity (PubMed:8119301). {ECO:0000269 PubMed:8119301, ECO:0000269 PubMed:8174553}.
Pathway: Nucleotide-sugar biosynthesis; UDP-N-acetyl-alpha-D- glucosamine biosynthesis; N-acetyl-alpha-D-glucosamine 1-phosphate from alpha-D-glucosamine 6-phosphate (route I): step 2/2
Pathway: Nucleotide-sugar biosynthesis; UDP-N-acetyl-alpha-D- glucosamine biosynthesis; N-acetyl-alpha-D-glucosamine 1-phosphate from alpha-D-glucosamine 6-phosphate (route I): step 2/2. {ECO:0000305 PubMed:8174553}.
Similarity: Belongs to the phosphohexose mutase family
Similarity: Belongs to the phosphohexose mutase family. {ECO:0000305}.
Subcellular Location: Cytoplasm {ECO:0000269 PubMed:14562095}. Nucleus {ECO:0000269 PubMed:14562095}.
Subcellular Location: Cytoplasm . Nucleus .
KEGG pathways: Amino sugar and nucleotide sugar metabolism; Biosynthesis of secondary metabolites
BioCyc pathways: UDP-N-acetyl-D-glucosamine biosynthesis II; UDP-N-acetylglucosamine biosynthesis
Reactome pathways: Asparagine N-linked glycosylation; Biosynthesis of the N-glycan precursor (dolichol lipid-linked oligosaccharide, LLO) and transfer to a nascent protein; Metabolism of proteins; Post-translational protein modification; Synthesis of substrates in N-glycan biosythesis; Synthesis of UDP-N-acetyl-glucosamine
GO function: magnesium ion binding (IEA); phosphoacetylglucosamine mutase activity (IMP)
GO process: fungal-type cell wall chitin biosynthetic process (IMP); UDP-N-acetylglucosamine biosynthetic process (IEA)
Domains: A-D-PHexomutase_C; A-D-PHexomutase_CS; A-D-PHexomutase_a/b/a-I; A-D-PHexomutase_a/b/a-I/II/III; A-D-PHexomutase_a/b/a-II; PAGM